Z-Z:*-O0:C1a+O1a+O1a-C1a+O1a+O1a
KEGG reaction class RC01463 (atom-type changes at the reaction centre, the different atoms and the matched atoms)

Substrate-product pairs
  Methylarsonate / Methanearsonous acid

Reactions
  Methylarsonate + 2 Glutathione <=> Methanearsonous acid + Glutathione disulfide + H2O (R05748)
